MNXR185623: reaction in the MetaNetX namespace

Reaction: CMP (MNXM1103302) + H(+) (MNXM1) + 1-Alkyl-2-acyl-glycerol-P-Etn (MNXM744248) = CDP-ethanolamine (MNXM1103456) + 1-Alkyl-2-acyl-glycerol (MNXM744251)
Mass and charge balanced.
Compounds:
- CMP (MNXM1103302; chebi:60377), C9H12N3O8P, charge -2, SMILES NC1=NC(=O)N([C@@H]2O[C@H](COP(=O)([O-])[O-])[C@@H](O)[C@H]2O)C=C1
- H(+) (MNXM1; mnx:PROTON), H, charge 1, SMILES [H+]
- 1-Alkyl-2-acyl-glycerol-P-Etn (MNXM744248; seedM:cpd36516), C7H14NO7P*2, charge 0, SMILES [*]COC[C@H](COP(=O)([O-])OCC[NH3+])OC([*])=O
- CDP-ethanolamine (MNXM1103456; chebi:57876), C11H19N4O11P2, charge -1, SMILES NC1=NC(=O)N([C@@H]2O[C@H](COP(=O)([O-])OP(=O)([O-])OCC[NH3+])[C@@H](O)[C@H]2O)C=C1
- 1-Alkyl-2-acyl-glycerol (MNXM744251; seedM:cpd36538), C5H8O4*2, charge 0, SMILES [*]COC[C@H](CO)OC([*])=O

The same reaction in each source database:
- ModelSEED rxn44250: CDPethanolamine + 1-Alkyl-2-acyl-glycerol = CMP + H+ + 1-Alkyl-2-acyl-glycerol-P-Etn
